Kinetic measurements of one enzymatic reaction
Lactococcus lactis subsp. lactis bv. Diacetylactis: Aminopeptidases (EC 3.4.11), pepT (Q76HM5). Source: Characterization and kinetic analysis of enzyme-substrate recognition by three recombinant lactococcal tripeptidases (PMID 15752689).
  forward direction; rate law Michaelis-Menten; recombinant; pH 7.5, 37 °C; Km(Tyr-Gly-Gly) 0.00177 ± 0.00049 M, kcat/Km(Tyr-Gly-Gly) 1.65e+05 M^-1 s^-1, kcat 292 ± 36 s^-1

Reaction: H2O + Tyr-Gly-Gly <-> Tyrosine + Gly-Gly (SABIO-RK)